nkx2.7 (ZFIN:ZDB-GENE-990415-179)
GO-CAM causal activity model. Organism: Danio rerio.

Annotated activities:
- nkx2.7 acts causally upstream of or within heart looping [PMID 19158954]
- nkx2.7 acts causally upstream of or within regulation of cardiac chamber formation [PMID 24026123]
- nkx2.7 acts causally upstream of or within cardiac muscle cell differentiation [PMID 19158954]
- nkx2.7 acts causally upstream of or within embryonic heart tube development [PMID 18718462]
- nkx2.7 acts causally upstream of or within cardiac muscle cell proliferation [PMID 18718462]
- nkx2.7 acts causally upstream of or within heart morphogenesis [PMID 19158954]